Glycogen (cpd00155) in ModelSEED biochemistry

formula C24H42O21, charge 0, mass 828.0; SMILES OC[C@H]1O[C@H](OC[C@H]2O[C@H](O[C@H]3[C@H](O)[C@@H](O)[C@@H](O)O[C@@H]3CO)[C@H](O)[C@@H](O)[C@@H]2O[C@H]2O[C@H](CO)[C@@H](O)[C@H](O)[C@H]2O)[C@H](O)[C@@H](O)[C@@H]1O; InChIKey BYSGBSNPRWKUQH-UJDJLXLFSA-N

KEGG C00182, G11603; BiGG glycogen

Formed in:
- Glycogen [outside] <=> Glycogen [inside] (rxn05580)
- ADPglucose + glycogen(n-1) <=> ADP + Glycogen (rxn08615, EC 2.4.1.21)
- UDP-glucose + glycogen(n-1) <=> UDP + Glycogen (rxn09398)
- Amylose <=> Glycogen (rxn09399, EC 2.4.1.18)
- H+ [outside] + Glycogen [outside] <=> H+ [inside] + Glycogen [inside] (rxn12627)
- D-Glucose => H2O + Glycogen (rxn13297)
- Glucose-1-phosphate => Phosphate + Glycogen (rxn13299, EC 2.4.1.1)
- UDP-glucose => UDP + H+ + Glycogen (rxn13300)
- ADPglucose => ADP + H+ + Glycogen (rxn13643)
- ATP + D-Glucose => ADP + Phosphate + H+ + Glycogen (rxn13710, EC 2.4.1.18)
Consumed in:
- Phosphate + Glycogen <=> Glucose-1-phosphate + glycogen(n-1) (rxn05740)
- Glycogen <=> branching glycogen (rxn08605, EC 2.4.1.18)
- H2O + Glycogen <=> D-Glucose + glycogen(n-1) (rxn10533)